MNXR186084: reaction in the MetaNetX namespace

Reaction: dodecanoyl-CoA (MNXM1092909) + Hydroxychlorobactene glucoside (MNXM65410) = lauryl-hydroxychlorobactene glucoside (MNXM128840) + CoA (MNXM727276)
Mass and charge balanced.
Compounds:
- dodecanoyl-CoA (MNXM1092909; chebi:57375), C33H54N7O17P3S, charge -4, SMILES CCCCCCCCCCCC(=O)SCCNC(=O)CCNC(=O)[C@H](O)C(C)(C)COP(=O)([O-])OP(=O)([O-])OC[C@H]1O[C@@H](N2C=NC3=C2N=CN=C3N)[C@H](O)[C@@H]1OP(=O)([O-])[O-]
- Hydroxychlorobactene glucoside (MNXM65410; chebi:80172), C46H64O6, charge 0, SMILES CC1=CC=C(C)C(/C=C/C(C)=C/C=C/C(C)=C/C=C/C=C(C)/C=C/C=C(C)/C=C/C=C(\C)CCCC(C)(C)O[C@@H]2O[C@H](CO)[C@@H](O)[C@H](O)[C@H]2O)=C1C
- lauryl-hydroxychlorobactene glucoside (MNXM128840; metacycM:CPD-20629), C58H86O7, charge 0, SMILES CCCCCCCCCCCC(=O)OC[C@H]1O[C@@H](OC(C)(C)CCC/C(C)=C/C=C/C(C)=C/C=C/C(C)=C/C=C/C=C(C)/C=C/C=C(C)/C=C/C2=C(C)C=CC(C)=C2C)[C@H](O)[C@@H](O)[C@@H]1O
- CoA (MNXM727276; chebi:57287), C21H32N7O16P3S, charge -4, SMILES CC(C)(COP(=O)([O-])OP(=O)([O-])OC[C@H]1O[C@@H](N2C=NC3=C2N=CN=C3N)[C@H](O)[C@@H]1OP(=O)([O-])[O-])[C@@H](O)C(=O)NCCC(=O)NCCS
EC numbers: 2.3.1.M48

The same reaction in each source database:
- MetaCyc RXN-19140: hydroxychlorobactene glucoside + lauroyl-CoA => lauryl-hydroxychlorobactene glucoside + coenzyme A
- ModelSEED rxn45071: Lauroyl-CoA + Hydroxychlorobactene glucoside = CoA + hydroxychlorobactene glucoside laurate
